Organism: Homo sapiens
Source: TRRUST v2
Content: regulatory links found by sentence-based text mining and checked by hand

Activated targets (1):
- MSX1 (msh homeobox 1): PMID 21177256

Targets, direction not stated (1):
- TPO (thyroid peroxidase): PMID 10329730, 20094846

Transcription factor: FOXE1 (forkhead box E1)
